MNXR162695: Sphingomyelin Synthase, Formation of Sm (D18:0/24:0)

Reaction: Ceramide (homo sapiens) + phosphatidylcholine(1+) = Diacylglycerol (homo sapiens) + Sm (D18:0/24:0), Sphingomyelin
Not balanced or not checked.
Compounds:
- Ceramide (homo sapiens) (MNXM1103817; biggM:crm_hs), C19H36NO3*, charge 0, SMILES [*]C(=O)N[C@@H](CO)[C@H](O)/C=C/CCCCCCCCCCCCC
- phosphatidylcholine(1+) (MNXM726687; chebi:49183), C10H19NO8P*2, charge 1, SMILES [*]C(=O)OCC(COP(=O)(O)OCC[N+](C)(C)C)OC([*])=O
- Diacylglycerol (homo sapiens) (MNXM738565; biggM:dag_hs), C47H68O5, charge 0, SMILES CCC=CC/C=C\C/C=C\C/C=C\C/C=C\CC=CCCC(=O)OC[C@H](CO)OC(=O)CC/C=C\C/C=C\C/C=C\C/C=C\C/C=C\C/C=C\CC
- Sm (D18:0/24:0), Sphingomyelin (MNXM744900; biggM:sphmyln1824_hs), C47H98N2O6P, charge 1, SMILES CCCCCCCCCCCCCCCCCCCCCCCC(=O)NC(COP(=O)(O)OCC[N+](C)(C)C)C(O)CCCCCCCCCCCCCCC

The same reaction in each source database:
- BiGG SMS14 (Sphingomyelin Synthase, Formation of Sm (D18:0/24:0)): Diacylglycerol (homo sapiens) + Sm (D18:0/24:0), Sphingomyelin = Ceramide (homo sapiens) + Phosphatidylcholine (homo sapiens)
